Lipopolysaccharide biosynthesis in Bdellovibrio bacteriovorus (strain ATCC 15356 / DSM 50701 / NCIMB 9529 / HD100)

Class: Bacterial outer membrane biogenesis

Member: 2-dehydro-3-deoxyphosphooctonate aldolase, gene kdsA (Bd2255), UniProt P61653, EC 2.5.1.55
  D-arabinose 5-phosphate + phosphoenolpyruvate + H2O = 3-deoxy-alpha-D-manno-2-octulosonate-8-phosphate + phosphate [RHEA:14053]
  Location: Cytoplasm
  Evidence for the pathway: by sequence model
Member: 3-deoxy-manno-octulosonate cytidylyltransferase, gene kdsB (Bd0807), UniProt Q6MPP1, EC 2.7.7.38
  3-deoxy-alpha-D-manno-oct-2-ulosonate + CTP = CMP-3-deoxy-beta-D-manno-octulosonate + diphosphate [RHEA:23448]
  Location: Cytoplasm
  Function: Activates KDO (a required 8-carbon sugar) for incorporation into bacterial lipopolysaccharide in Gram-negative bacteria.
  Evidence for the pathway: by sequence model
